# Thebacon hydrochloride
KEGG drug D08579
Also called: Acedicone (TN)

## Properties
- Formula: C20H23NO4. HCl
- Exact mass: 377.1394
- Mol weight: 377.86

## Efficacy
- Antitussive

## Classification
- Anatomical Therapeutic Chemical (ATC) classification > R RESPIRATORY SYSTEM > R05 COUGH AND COLD PREPARATIONS > R05D COUGH SUPPRESSANTS, EXCL. COMBINATIONS WITH EXPECTORANTS > R05DA Opium alkaloids and derivatives > R05DA10 Thebacon
- Narcotics and psychotropics in Japan [br08308.html] > Narcotics by Control Act Article 2 Table 1 (76 substances)

## Comment
- Opium alkaloid
- ATC code: R05DA10
- Chemical structure group: DG01079

## Cross-references
- CAS: 20236-82-2
- PubChem: 96025263
- LigandBox: D08579
- J-GLOBAL: J281.169C
